AAur_2567 regulon
Beutenbergia cavernae DSM 12333, RegPrecise 3

Biological process: Multidrug resistance; Multidrug efflux
Regulator family: GntR/Others
Regulator locus tag: Bcav_0486
Regulog: AAur_2567 - Micrococcineae
Regulator type: Transcription factor
Size: 6 genes in 1 operons
Method: comparative genomics reconstruction; positions are relative to the first gene's start codon

Regulated operons:
- AAur_2567-lp_2743-lp_2744-lp_2744-Bcav_0482-Bcav_0481. Site: CATGGTTCACTACTTACGTAATGAACCCCC at -48 (score 5.9). Genes: AAur_2567 (Bcav_0486): Transcriptional regulator, GntR family; lp_2743 (Bcav_0485): ABC-type multidrug transport system, ATPase component; lp_2744 (Bcav_0484): ABC-type multidrug transport system, permease component; lp_2744 (Bcav_0483): ABC-type multidrug transport system, permease component; Bcav_0482: ABC transporter related; Bcav_0481: ABC-2 type transporter.
